S-Adenosyl-L-Methionine Biosynthesis (SMP0000857, PW000837)

Organism: Escherichia coli
Category: Metabolite Pathway / Metabolic

Summary
S-adenosyl-L-methionine biosynthesis(SAM) is synthesized in the cytosol of the cell from L-methionine and ATP. This reaction is catalyzed by methionine adenosyltransferase. L methione is taken up from the environment through a complex reaction coupled transport and then proceeds too synthesize the s adenosylmethionine through a adenosylmethionine synthase. S-adenosylmethionine then interacts with a hydrogen ion through an adenosylmethionine decarboxylase resulting in a carbon dioxide and a S-adenosyl 3-methioninamine. This compound interacts with a putrescine through a spermidine synthase resulting in a spermidine, a hydrogen ion and a S-methyl-5'-thioadenosine. The latter compound is degraded by interacting with a water molecule through a 5' methylthioadenosine nucleosidase resulting in an adenine and a S-methylthioribose which is then release into the environment

Proteins
D-methionine-binding lipoprotein metQ (metQ, P28635); Spermidine N(1)-acetyltransferase (speG, P0A951); Spermidine synthase (speE, P09158); 5'-methylthioadenosine/S-adenosylhomocysteine nucleosidase (mtn, P0AF12); S-adenosylmethionine decarboxylase proenzyme (speD, P0A7F6); S-adenosylmethionine synthase (metK, P0A817); D-methionine transport system permease protein metI (metI, P31547); Methionine import ATP-binding protein MetN (metN, P30750)

Metabolites
5'-S-methyl-5'-thioadenosine; 5-Methylthioribose; Acetyl-CoA; Adenine; Adenosine diphosphate; Adenosine triphosphate; Carbon dioxide; Coenzyme A; Hydrogen Ion; L-Methionine; N8-Acetylspermidine; Phosphate; Putrescine; Pyrophosphate; S-Adenosylmethioninamine; S-Adenosylmethionine; Spermidine; Water

Reactions and transport
1. L-Methionine [Periplasmic Space] + Adenosine triphosphate [Cytosol] + Water [Cytosol] => Adenosine diphosphate [Cytosol] + Phosphate [Cytosol] + Hydrogen Ion [Cytosol] + L-Methionine [Cytosol]; catalyst: L-methionine / D-methionine ABC transporter (metQ, metN, metI) in Inner Membrane; EC 3.6.3.-
2. L-Methionine [Extracellular Space] + Adenosine triphosphate [Periplasmic Space] + Water [Periplasmic Space] => Adenosine diphosphate [Periplasmic Space] + Pyrophosphate [Periplasmic Space] + Hydrogen Ion [Periplasmic Space] + L-Methionine [Periplasmic Space]; catalyst: L-methionine / D-methionine ABC transporter (metN, metI, metQ) in Outer Membrane
3. Adenosine triphosphate + L-Methionine + Water => Phosphate + Pyrophosphate + S-Adenosylmethionine; catalyst: methionine adenosyltransferase (metK); EC 2.5.1.6; in Cytosol
4. Hydrogen Ion + S-Adenosylmethionine => S-Adenosylmethioninamine + Carbon dioxide; catalyst: adenosylmethionine decarboxylase (speD); EC 4.1.1.50
5. S-Adenosylmethioninamine + Putrescine => 5'-S-methyl-5'-thioadenosine + Hydrogen Ion + Spermidine; catalyst: Spermidine synthase (speE); EC 2.5.1.-
6. 5'-S-methyl-5'-thioadenosine + Water => Adenine + 5-Methylthioribose; catalyst: 5'-methylthioadenosine/S-adenosylhomocysteine nucleosidase (mtn); EC 3.2.2.9
7. Acetyl-CoA + Spermidine => Coenzyme A + N8-Acetylspermidine + Hydrogen Ion; catalyst: spermidine acetyltransferase (speG); EC 2.3.1.57

Linked pathways
Methionine Biosynthesis (SMP0000834) via L-Methionine

References
PMID 10762064, PMID 27465853, PMID 9278503, PMID 16738553, PMID 7904973, PMID 12169620, PMID 1459951, PMID 6094561, PMID 8231813, PMID 3316212, PMID 8202364, PMID 2666401, PMID 3526348